Pathway: coenzyme F420 biosynthesis
Organism: Methanoculleus marisnigri (strain ATCC 35101 / DSM 1498 / JR1)

Class: Cofactor biosynthesis

Member: 2-phospho-L-lactate guanylyltransferase, gene cofC (Memar_1837), UniProt A3CWL3, EC 2.7.7.68
  (2S)-2-phospholactate + GTP + H(+) = (2S)-lactyl-2-diphospho-5'-guanosine + diphosphate [RHEA:63424]
  Function: Guanylyltransferase that catalyzes the activation of (2S)-2-phospholactate (2-PL) as (2S)-lactyl-2-diphospho-5'-guanosine, via the condensation of 2-PL with GTP. It is involved in the biosynthesis of coenzyme F420, a hydride carrier cofactor.
  Evidence for the pathway: by sequence model
